Organism: Homo sapiens
Source: CollecTRI2
Regulator class: DNA-binding transcription factor
Content: signed links from curated resources and from text mining of abstracts (ExTRI2); counts in brackets are statements of an increase or a decrease

Activated targets (61):
- SOX2 (SRY-box transcription factor 2): ExTRI2, NTNU Curated (3 up, 0 down); PMID 16118513, 25532873
- CHGA (chromogranin A): ExTRI2 (2 up, 0 down); PMID 26760117
- FLT4 (fms related receptor tyrosine kinase 4): ExTRI2 (22 up, 0 down); PMID 17761831, 19901262, 12412020, 33060128, 19210544, 19706680, 21807940, 25274728 and 7 more
- RB1CC1 (RB1 inducible coiled-coil 1): ExTRI2 (3 up, 0 down); PMID 26709696
- HOXD8 (homeobox D8): ExTRI2, GEREDB (2 up, 0 down); PMID 19825936
- MMP9 (matrix metallopeptidase 9): ExTRI2; PMID 28035380
- SERPINA1 (serpin family A member 1): ExTRI2; PMID 26609053, 26679606
- TRPM6 (transient receptor potential cation channel subfamily M member 6): ExTRI2; PMID 33200256
- GSK3B (glycogen synthase kinase 3 beta): ExTRI2; PMID 26807311
- DCTN6 (dynactin subunit 6): ExTRI2; PMID 17069925, 31847788
- TIE1 (tyrosine kinase with immunoglobulin like and EGF like domains 1): ExTRI2; PMID 20223757
- NRP2 (neuropilin 2): ExTRI2; PMID 16445911
- PDGFRB (platelet derived growth factor receptor beta): ExTRI2 (3 up, 0 down); PMID 24981766
- CALCRL (calcitonin receptor like receptor): ExTRI2, GEREDB (2 up, 0 down); PMID 18097475
- ITGA9 (integrin subunit alpha 9): ExTRI2, GEREDB (5 up, 0 down); PMID 17287396
- AKT1 (AKT serine/threonine kinase 1): ExTRI2; PMID 26807311
- CHGB (chromogranin B): ExTRI2; PMID 26760117
- SHH (sonic hedgehog signaling molecule): ExTRI2; PMID 18465790
- HEY1 (hes related family bHLH transcription factor with YRPW motif 1): ExTRI2; PMID 22719258
- CPE (carboxypeptidase E): ExTRI2; PMID 26760117
- CXCL8 (C-X-C motif chemokine ligand 8): ExTRI2 (2 up, 0 down); PMID 28646551
- CYP3A4 (cytochrome P450 family 3 subfamily A member 4): ExTRI2; PMID 33290741
- SCG3 (secretogranin III): ExTRI2; PMID 26760117
- SLC12A3 (solute carrier family 12 member 3): ExTRI2; PMID 33200256
- RHOC (ras homolog family member C): ExTRI2; PMID 34183992
- CCNE1 (cyclin E1): ExTRI2, TRRUST, TFactS (8 up, 0 down); PMID 21040746, 19210544, 22508481, 12198161
- FGFR3 (fibroblast growth factor receptor 3): ExTRI2, GEREDB (6 up, 0 down); PMID 16291864, 19706680
- MRGPRF (MAS related GPR family member F): ExTRI2; PMID 32518204
- SOX18 (SRY-box transcription factor 18): ExTRI2; PMID 23391722
- TERT (telomerase reverse transcriptase): ExTRI2 (4 up, 0 down); PMID 29987895
- CPT1A (carnitine palmitoyltransferase 1A): ExTRI2; PMID 28024299, 36026459
- LYVE1 (lymphatic vessel endothelial hyaluronan receptor 1): ExTRI2 (4 up, 0 down); PMID 33865602, 28055225, 23615281, 31112709
- CTNNB1 (catenin beta 1): ExTRI2 (2 up, 0 down); PMID 25684142
- BCL2 (BCL2 apoptosis regulator): ExTRI2; PMID 26759228
- CCL16 (C-C motif chemokine ligand 16): ExTRI2; PMID 30332639
- PTGS2 (prostaglandin-endoperoxide synthase 2): ExTRI2; PMID 26759228
- VWF (von Willebrand factor): ExTRI2; PMID 28055225
- HIF1A (hypoxia inducible factor 1 subunit alpha): ExTRI2, NTNU Curated (4 up, 0 down); PMID 23505027, 26807311
- BCL2L1 (BCL2 like 1): ExTRI2; PMID 26759228
- DTX1 (deltex E3 ubiquitin ligase 1): ExTRI2; PMID 28263185
- FLNA (filamin A): ExTRI2; PMID 25242330
- CRYBB1 (crystallin beta B1): GEREDB; PMID 19023449, 14707122
- VEGFC (vascular endothelial growth factor C): ExTRI2 (3 up, 1 down); PMID 24647631, 26807311, 31717665, 25274728, 33060128
- PDPN (podoplanin): ExTRI2 (11 up, 0 down); PMID 12412020, 24944097, 19031946, 33865602, 26498027, 12853470, 28055225, 23615281 and 2 more
- VEGFA (vascular endothelial growth factor A): ExTRI2; PMID 26807311
- RHOA (ras homolog family member A): ExTRI2; PMID 34183992
- CDH5 (cadherin 5): ExTRI2; PMID 28055225
- GATA2 (GATA binding protein 2): ExTRI2; PMID 30332639
- CYP2E1 (cytochrome P450 family 2 subfamily E member 1): ExTRI2; PMID 26679606
- SIX3 (SIX homeobox 3): ExTRI2, TRRUST (2 up, 0 down); PMID 11554737, 12561327
- SYP (synaptophysin): ExTRI2; PMID 26760117
- PECAM1 (platelet and endothelial cell adhesion molecule 1): ExTRI2; PMID 28055225
- SCG2 (secretogranin II): ExTRI2; PMID 26760117
- FOXC2 (forkhead box C2): ExTRI2; PMID 30332639, 19825936
- SCD (stearoyl-CoA desaturase): ExTRI2; PMID 36815375
- CDKN1B (cyclin dependent kinase inhibitor 1B): ExTRI2, TRRUST, NTNU Curated (6 up, 0 down); PMID 17069925, 22508481, 10080188, 31847788
- CYP2C9 (cytochrome P450 family 2 subfamily C member 9): ExTRI2; PMID 26679606
- DTX3L (deltex E3 ubiquitin ligase 3L): ExTRI2; PMID 28263185
- VIM (vimentin): ExTRI2; PMID 27476001
- ELFN1 (extracellular leucine rich repeat and fibronectin type III domain containing 1): ExTRI2; PMID 34380763
- CDKN1C (cyclin dependent kinase inhibitor 1C): ExTRI2, TRRUST (6 up, 0 down); PMID 17069925, 19706680, 32816913, 10080188, 31847788, 22945845

Repressed targets (48):
- AKT2 (AKT serine/threonine kinase 2): ExTRI2; PMID 22982861
- ANGPT1 (angiopoietin 1): ExTRI2; PMID 31717665
- ANXA1 (annexin A1): ExTRI2; PMID 26063416, 25242330
- ATOH1 (atonal bHLH transcription factor 1): ExTRI2; PMID 18652815
- BAIAP2 (BAR/IMD domain containing adaptor protein 2): ExTRI2; PMID 31717665
- BCL2L15 (BCL2 like 15): ExTRI2; PMID 25242332
- CCNA2 (cyclin A2): ExTRI2; PMID 22508481
- CCNB1 (cyclin B1): ExTRI2; PMID 22508481
- CCND1 (cyclin D1): ExTRI2 (1 up, 3 down); PMID 28035380, 34057742, 25526434, 22508481
- CDC25A (cell division cycle 25A): ExTRI2 (0 up, 2 down); PMID 22508481
- CDH1 (cadherin 1): ExTRI2 (1 up, 7 down); PMID 23045246, 10080188, 27476001
- CDKN2A (cyclin dependent kinase inhibitor 2A): GEREDB, NTNU Curated (0 up, 3 down); PMID 18571787
- CSPG4 (chondroitin sulfate proteoglycan 4): ExTRI2 (0 up, 2 down); PMID 26709696
- CYP7A1 (cytochrome P450 family 7 subfamily A member 1): ExTRI2, TRRUST, IntAct, GEREDB, NTNU Curated, DoRothEA_A (1 up, 13 down); PMID 23626788, 16488887, 15205472
- ESRRA (estrogen related receptor alpha): ExTRI2; PMID 20194433
- FGF2 (fibroblast growth factor 2): ExTRI2; PMID 31717665
- GFI1 (growth factor independent 1 transcriptional repressor): ExTRI2 (0 up, 2 down); PMID 18652815
- HNF4A (hepatocyte nuclear factor 4 alpha): ExTRI2; PMID 16488887, 17828556
- IFNA1 (interferon alpha 1): ExTRI2; PMID 19160541
- IFNG (interferon gamma): ExTRI2, TRRUST, SIGNOR, CytReg, GEREDB (2 up, 9 down); PMID 20064070, 19160541
- IL2 (interleukin 2): ExTRI2 (0 up, 5 down); PMID 29050214
- KDR (kinase insert domain receptor): ExTRI2 (0 up, 2 down); PMID 31717665, 20351309
- KRT18 (keratin 18): ExTRI2; PMID 25526434
- KRT19 (keratin 19): ExTRI2; PMID 25526434
- LINC-ROR (long independently transcribed non-coding RNA, regulator of reprogramming): ExTRI2; PMID 23723244
- MAFA (MAF bZIP transcription factor A): ExTRI2; PMID 26631740
- MALAT1 (metastasis associated lung adenocarcinoma transcript 1): ExTRI2; PMID 29550018
- MMP14 (matrix metallopeptidase 14): ExTRI2 (0 up, 7 down); PMID 29934628, 31560170, 32015230, 32015228
- MYC (MYC proto-oncogene, bHLH transcription factor): ExTRI2 (0 up, 2 down); PMID 37508533
- NKX2-5 (NK2 homeobox 5): ExTRI2; PMID 22647876
- NOTCH1 (notch receptor 1): ExTRI2, NTNU Curated (1 up, 4 down); PMID 21203589, 24964978, 30154153, 25526434
- NOX1 (NADPH oxidase 1): ExTRI2 (0 up, 2 down); PMID 37224811
- NR1I2 (nuclear receptor subfamily 1 group I member 2): ExTRI2, TRRUST (0 up, 3 down); PMID 22023334
- NR5A2 (nuclear receptor subfamily 5 group A member 2): ExTRI2, TRRUST, DoRothEA_A (0 up, 3 down); PMID 19264593, 15205472
- NRP1 (neuropilin 1): ExTRI2; PMID 20351309
- NUDT6 (nudix hydrolase 6): ExTRI2; PMID 31717665
- OLIG2 (oligodendrocyte transcription factor 2): ExTRI2 (0 up, 4 down); PMID 25411508
- PCK2 (phosphoenolpyruvate carboxykinase 2, mitochondrial): ExTRI2, GEREDB (0 up, 3 down); PMID 16488887
- PDGFB (platelet derived growth factor subunit B): ExTRI2; PMID 37555328
- PPARGC1A (PPARG coactivator 1 alpha): ExTRI2; PMID 20194433
- PRKCB (protein kinase C beta): ExTRI2, NTNU Curated (1 up, 2 down); PMID 22833470
- RGS4 (regulator of G protein signaling 4): ExTRI2, TRRUST (0 up, 3 down); PMID 22942256
- RORA (RAR related orphan receptor A): ExTRI2; PMID 23723244
- RORC (RAR related orphan receptor C): NTNU Curated; PMID 23723244
- SIRT3 (sirtuin 3): ExTRI2 (1 up, 2 down); PMID 36594098
- STAT6 (signal transducer and activator of transcription 6): ExTRI2; PMID 29971641
- TP53 (tumor protein p53): ExTRI2; PMID 23291986
- TWIST1 (twist family bHLH transcription factor 1): ExTRI2, TRRUST, NTNU Curated (0 up, 10 down); PMID 22982861, 23291986

Targets with no sign in the literature, given a positive sign by the database's default rules (18):
- NPAS2 (neuronal PAS domain protein 2): ExTRI2; PMID 23723244
- ZYX (zyxin): ExTRI2; PMID 19091769
- BMAL1 (basic helix-loop-helix ARNT like 1): ExTRI2; PMID 23723244
- FABP4 (fatty acid binding protein 4): ExTRI2; PMID 26609053
- CCN6 (cellular communication network factor 6): ExTRI2; PMID 25526434
- ANGPT2 (angiopoietin 2): ExTRI2; PMID 19825936
- E2F1 (E2F transcription factor 1): ExTRI2; PMID 25526434
- NRAP (nebulin related anchoring protein): ExTRI2; PMID 19091769
- GATA3 (GATA binding protein 3): ExTRI2; PMID 25526434
- EGFL7 (EGF like domain multiple 7): ExTRI2; PMID 37381982
- CALB2 (calbindin 2): ExTRI2; PMID 26377473
- DISC1 (DISC1 scaffold protein): ExTRI2; PMID 19499587
- RELN (reelin): ExTRI2; PMID 26377473, 19499587
- CRY1 (cryptochrome circadian regulator 1): ExTRI2; PMID 23723244
- FLT1 (fms related receptor tyrosine kinase 1): ExTRI2; PMID 37381982
- GJA4 (gap junction protein alpha 4): ExTRI2; PMID 37381982, 22306086
- VIP (vasoactive intestinal peptide): ExTRI2; PMID 26377473, 34380763
- EFNB2 (ephrin B2): ExTRI2; PMID 37381982

Regulator: PROX1 (prospero homeobox 1)
